MNXR202237: reaction in the MetaNetX namespace

Reaction: NH4(+) + 1-carboxybiuret = triuret + H2O
Mass and charge balanced.
Compounds:
- NH4(+) (MNXM729302; chebi:28938), H4N, charge 1, SMILES [H][N+]([H])([H])[H]
- 1-carboxybiuret (MNXM746891; chebi:142864), C3H4N3O4, charge -1, SMILES NC(=O)NC(=O)NC(=O)[O-]
- triuret (MNXM88199; chebi:36955), C3H6N4O3, charge 0, SMILES NC(=O)NC(=O)NC(N)=O
- H2O (WATER; mnx:WATER), H2O, charge 0, SMILES [H]O[H]

The same reaction in each source database:
- Rhea 75199: triuret + H2O = 1-carboxybiuret + NH4(+)
